Regulon: AcoR regulon
Species: Bacillus subtilis subsp. subtilis str. 168
Database: RegPrecise 3
Biological process: Acetoin utilization
Effector: Acetoin
Regulator family: Fis
Regulator locus tag: BSU08100
Regulog: AcoR - Bacillales
Regulator type: Transcription factor
Regulation mode: activator
Size: 4 genes in 1 operons
Method: comparative genomics reconstruction; positions are relative to the first gene's start codon

Regulated operons:
- acoA-acoB-acoC-acoL. Site: GACAAAACGAGACACACGTCTCAAACTGTCTC at -129 (score 8). Genes: acoA (BSU08060): Acetoin dehydrogenase E1 component alpha-subunit (EC 1.2.4.-); acoB (BSU08070): Acetoin dehydrogenase E1 component beta-subunit (EC 1.2.4.-); acoC (BSU08080): Dihydrolipoamide acetyltransferase component (E2) of acetoin dehydrogenase complex (EC 2.3.1.-); acoL (BSU08090): Dihydrolipoamide dehydrogenase of acetoin dehydrogenase (EC 1.8.1.4).
